MNXR114568: kanamycin-B:2-oxoglutarate aminotransferase

Reaction: 2-oxoglutarate + kanamycin B = 6'-Oxokanamycin C + 4 H(+) + L-glutamate
Mass and charge balanced.
EC numbers: 2.6.1.94 (2'-deamino-2'-hydroxyneamine transaminase)

The same reaction in each source database:
- KEGG R11270 (kanamycin-B:2-oxoglutarate aminotransferase): Kanamycin B + 2-Oxoglutarate <=> 6'-Oxokanamycin C + L-Glutamate
